Organism: Escherichia coli O6:H1 (strain CFT073 / ATCC 700928 / UPEC)

Sub-pathway: 7,8-dihydroneopterin triphosphate from GTP
Step 1 of 1: GTP cyclohydrolase 1, gene folE (c2688), UniProt P0A6T6, EC 3.5.4.16
  GTP + H2O = 7,8-dihydroneopterin 3'-triphosphate + formate + H(+) [RHEA:17473]

Pathway: 7,8-dihydroneopterin triphosphate biosynthesis (cofactor biosynthesis) in Escherichia coli O6:H1 (strain CFT073 / ATCC 700928 / UPEC).
